OR5M10 (Homo sapiens): relations recorded in Comparative Toxicogenomics Database

OR5M10 is affected by 2-palmitoylglycerol [PMID 37199045]; Resveratrol [PMID 23557933]; paracetamol [PMID 26690555].